GMP biosynthesis in Methanosarcina acetivorans (strain ATCC 35395 / DSM 2834 / JCM 12185 / C2A)

Class: Purine metabolism

Sub-pathway: GMP from XMP (L-Gln route)
Step 1 of 1: GMP synthase [glutamine-hydrolyzing] subunit A, gene guaAA (MA_4590), UniProt Q8THC7, EC 6.3.5.2
  XMP + L-glutamine + ATP + H2O = GMP + L-glutamate + AMP + diphosphate + 2 H(+) [RHEA:11680]
  Evidence for the pathway: by sequence model
Step 1 of 1: GMP synthase [glutamine-hydrolyzing] subunit B, gene guaAB (MA_4511), UniProt Q8THK3, EC 6.3.5.2
  XMP + L-glutamine + ATP + H2O = GMP + L-glutamate + AMP + diphosphate + 2 H(+) [RHEA:11680]
  Function: Catalyzes the synthesis of GMP from XMP.
